Tetrahydrofolate interconversion in Shewanella sp. (strain MR-4)

Class: One-carbon metabolism

Member: Formate--tetrahydrofolate ligase, gene fhs (Shewmr4_0561), UniProt Q0HMS6, EC 6.3.4.3
  (6S)-5,6,7,8-tetrahydrofolate + formate + ATP = (6R)-10-formyltetrahydrofolate + ADP + phosphate [RHEA:20221]
  Evidence for the pathway: by sequence model
Member: Bifunctional protein FolD, gene folD (Shewmr4_2497), UniProt Q0HH99, EC 1.5.1.5, 3.5.4.9
  (6R)-5,10-methylene-5,6,7,8-tetrahydrofolate + NADP(+) = (6R)-5,10-methenyltetrahydrofolate + NADPH [RHEA:22812]
  (6R)-5,10-methenyltetrahydrofolate + H2O = (6R)-10-formyltetrahydrofolate + H(+) [RHEA:23700]
  Evidence for the pathway: by sequence model
Member: Serine hydroxymethyltransferase, gene glyA (Shewmr4_1094), UniProt Q0HL93, EC 2.1.2.1
  (6R)-5,10-methylene-5,6,7,8-tetrahydrofolate + glycine + H2O = (6S)-5,6,7,8-tetrahydrofolate + L-serine [RHEA:15481]
  Cofactors: pyridoxal 5'-phosphate
  Location: Cytoplasm
  Function: Catalyzes the reversible interconversion of serine and glycine with tetrahydrofolate (THF) serving as the one-carbon carrier. This reaction serves as the major source of one-carbon groups required for the biosynthesis of purines, thymidylate, methionine, and other important biomolecules. Also exhibits THF-independent aldolase activity toward beta-hydroxyamino acids, producing glycine and aldehydes, via a retro-aldol mechanism.
  Evidence for the pathway: by sequence model
